# Fur regulon

Organism: Pseudoalteromonas atlantica T6c
Source: RegPrecise 3
Regulator type: Transcription factor
Regulation mode: repressor (activator)
Size: 31 genes in 17 operons
Method: comparative genomics reconstruction; positions are relative to the first gene's start codon

Regulated operons:
- yfeK. Site: TAATAATAACAATACTCACCT at -260 (score 4.6). Genes: yfeK (Patl_0493): Predicted iron-dependent peroxidase, Dyp-type family.
- fhuE. Site: GAATGCAAATAGTTATCATAT at -97 (score 5.2). Genes: fhuE (Patl_0311): TonB-dependent siderophore receptor.
- COG4774-ATW7_00890-pepSY. Site: AAATGATATTAATTACCATTC at -59 (score 5.3). Genes: COG4774 (Patl_3803): Outer membrane receptor for monomeric catechols, TonB-dependent; ATW7_00890 (Patl_3802): iron uptake protein; pepSY (Patl_3801): iron-regulated membrane protein.
- Patl_2402-pepSY. Site: AAATGATAATAATTAGCATTA at -27 (score 6). Genes: Patl_2402: Ferric aerobactin receptor; pepSY (Patl_2403): Uncharacterized iron-regulated membrane protein; Iron-uptake factor PiuB.
- COG4771-Patl_1487-hmuT-hmuU-hmuV-COG0748. Site: AAATGATAACGATTACTATTT at -66 (score 5.6). Genes: COG4771 (Patl_1486): Outer membrane receptor for ferrienterochelin, TonB-dependent; Patl_1487: hypothetical protein; hmuT (Patl_1488): Hemin ABC transporter, periplasmic component; hmuU (Patl_1489): Hemin ABC transporter, permease protein; hmuV (Patl_1490): Hemin ABC transporter, ATP-binding protein; COG0748 (Patl_1491): Putative heme iron utilization protein.
- fpr. Site: AAATAAGAATTATTACTATTG at -70 (score 5). Genes: fpr (Patl_2287): Ferredoxin--NADP(+) reductase (EC 1.18.1.2).
- fecA. Site: TATTGATAATAGTTTGCATTA at -105 (score 5.4). Genes: fecA (Patl_3109): TonB-dependent receptor; Outer membrane receptor for ferrienterochelin and colicins.
- Patl_1142-Patl_1143. Site: AATTGAAAATCATTCTCATTA at -72 (score 6.1). Genes: Patl_1142: TonB-dependent siderophore receptor; Patl_1143: putative iron-regulated membrane protein.
- COG3205. Site: AAATGAGAATTAATCGTATTA at -139 (score 5.3). Genes: COG3205 (Patl_0749): membrane protein.
- Patl_0871. Site: AAATAGTAATAATTCTCATTT at -83 (score 5.8). Genes: Patl_0871 (Patl_2259): Siderophore-interacting protein.
- ahpCB. Site: AAATGATAATAATTGTTGTTT at -241 (score 5.4). Genes: ahpCB (Patl_1398): Alkyl hydroperoxide reductase protein C (EC 1.6.4.-).
- ftr1. Site: AAATAATAATTATTCTCATTT at -41 (score 6.2). Genes: ftr1 (Patl_1058): High-affinity Fe2+/Pb2+ permease.
- Patl_1443-Patl_1444. Sites: AAATTCAAATGATATTCATTA at -93 (score 4.7); AAATGATATTCATTATCATTA at -87 (score 6). Genes: Patl_1443: Ferrichrome-iron receptor; Patl_1444: putative iron-regulated membrane protein.
- piu-piuB. Site: TAATGAGAATGCTTCTTATTT at -51 (score 5.6). Genes: piu (Patl_3414): Putaive Fe-regulated protein B; piuB (Patl_3413): Uncharacterized iron-regulated membrane protein; Iron-uptake factor PiuB.
- bfr2-bfr1. Site: AATCATCAATTATTCTCATTT at -147 (score 4.5). Genes: bfr2 (Patl_2076): Bacterioferritin, subunit 2; bfr1 (Patl_2075): Bacterioferritin subunit 1.
- bfd. Site: AAACAACAATTATTATCATTT at -46 (score 5.4). Genes: bfd (Patl_1397): Bacterioferritin-associated ferredoxin.
- fbpA-fbpB-fbpC. Site: AATTGATAATTATTCTCAATT at -32 (score 6.1). Genes: fbpA (Patl_1596): Ferric iron ABC transporter, iron-binding protein; fbpB (Patl_1597): Ferric iron ABC transporter, permease protein; fbpC (Patl_1598): Ferric iron ABC transporter, ATP-binding protein.

Biological process: Iron homeostasis
Effector: Iron ion, (Fe2+)
Regulator family: FUR
Regulator locus tag: Patl_2152
Regulog: Fur - Alteromonadales
